Caption: Proposed human hepatic metabolic pathway of AH-7921 with metabolite identification; ambiguous assignments of functional groups are shown as Markush structures. [M4] is the proposed di-hydroxylated and demethylated metabolite that generated the artifact M4. For M12, both N-O-glucuronide or N-glucuronide structures are possible. M13, the di-demethylated hydroxylamine metabolite found in hydrolyzed authentic urine, is the precursor of M12, identified as “c” in the urine case specimen and shown in parentheses as it was not identified after hepatocyte incubation
Paper: Metabolic characterization of AH-7921, a synthetic opioid designer drug: in vitro metabolic stability assessment and metabolite identification, evaluation of in silico prediction, and in vivo confirmation. Ariane Wohlfarth, et al. Drug Test Anal. ;8(8):779-791. PMC4562414, F5
Pathway figure: Proposed human hepatic metabolic pathway of AH-7921 with metabolite identification; ambiguous assignments of functional groups are shown as Markush structures
